Reaction: menaquinol-9 + fumarate = menaquinone-9 + succinate
Mass and charge balanced.
Compounds:
- menaquinol-9 (MNXM12234; chebi:84541), C56H82O2, charge 0, SMILES CC(C)=CCC/C(C)=C/CC/C(C)=C/CC/C(C)=C/CC/C(C)=C/CC/C(C)=C/CC/C(C)=C/CC/C(C)=C/CC/C(C)=C/CC1=C(C)C(O)=C2C=CC=CC2=C1O
- fumarate (MNXM737340; chebi:29806), C4H2O4, charge -2, SMILES O=C([O-])/C=C/C(=O)[O-]
- menaquinone-9 (MNXM1368730; chebi:44147), C56H80O2, charge 0, SMILES CC(C)=CCC/C(C)=C/CC/C(C)=C/CC/C(C)=C/CC/C(C)=C/CC/C(C)=C/CC/C(C)=C/CC/C(C)=C/CC/C(C)=C/CC1=C(C)C(=O)C2=C(C=CC=C2)C1=O
- succinate (MNXM25; chebi:30031), C4H4O4, charge -2, SMILES O=C([O-])CCC(=O)[O-]

The same reaction in each source database:
- MetaCyc: menaquinone-9 + succinate => menaquinol-9 + fumarate

Names: succinate dehydrogenase
EC numbers: 1.3.5.1 (succinate dehydrogenase)
Source identifiers: MetaCyc RXN-21393
MetaNetX MNXR193095
